GLUD1
Organism: Homo sapiens
Protein name: Glutamate dehydrogenase 1, mitochondrial

Receptors in cell-cell communication lists:
- GRM1 (Metabotropic glutamate receptor 1): listed by Pavlicev 2017
- GRM2 (Metabotropic glutamate receptor 2): listed by Pavlicev 2017
- GRM3 (Metabotropic glutamate receptor 3): listed by Pavlicev 2017
- GRM4 (Metabotropic glutamate receptor 4): listed by Pavlicev 2017
- GRM5 (Metabotropic glutamate receptor 5): listed by Pavlicev 2017
- GRM6 (Metabotropic glutamate receptor 6): listed by Pavlicev 2017
- GRM7 (Metabotropic glutamate receptor 7): listed by Pavlicev 2017
- GRM8 (Metabotropic glutamate receptor 8): listed by Pavlicev 2017
- OXGR1 (2-oxoglutarate receptor 1): listed by Pavlicev 2017